A biochemical reaction

Equation:
2-Acetolactate + CO2 <=> 2 Pyruvate

Compounds:
  CO2 (C00011, CO2)
  Pyruvate (C00022, C3H4O3)
  2-Acetolactate (C00900, C5H8O4)

Substrate-product pairs:
  Pyruvate / 2-Acetolactate (RC00106)

Name of this reaction: pyruvate:pyruvate acetaldehydetransferase (decarboxylating)
KEGG reaction R00006
Also called: 2-acetolactate pyruvate-lyase (carboxylating)

Enzymes:
  4.1.3.19 Transferred to (EC 2.2.1.6)

Orthologs:
  acetolactate synthase I/II/III large subunit (ilvB, ilvG, K01652): budding yeast ILV2; Arabidopsis CSR1; E. coli ilvI, ilvB
  acetolactate synthase I/III small subunit (ilvH, ilvN, K01653): budding yeast ILV6; Arabidopsis AT2G31810, VAT1; E. coli ilvH, ilvN
  acetolactate synthase II small subunit (ilvM, K11258): E. coli ilvM

Comment:
  TPP-dependent enzymatic reaction (R00014+R03050)
